Cyclic nucleotide-gated cation channel beta-3 (gene CNGB3, UniProt Q9NQW8, HMDBP01122, locus 8q21.3); also called CNG channel beta-3, Cone photoreceptor cGMP-gated channel subunit beta, Cyclic nucleotide-gated cation channel modulatory subunit, Cyclic nucleotide-gated channel beta-3

Organism: Homo sapiens
Location: Membrane; Multi-pass membrane protein
General function: Involved in ion channel activity
Specific function: Visual signal transduction is mediated by a G-protein coupled cascade using cGMP as second messenger. This protein can be activated by cGMP which leads to an opening of the cation channel and thereby causing a depolarization of rod photoreceptors. Induced a flickering channel gating, weakened the outward rectification in the presence of extracellular calcium, increased sensitivity for L-cis diltiazem and enhanced the cAMP efficiency of the channel when coexpressed with CNGA3. Essential for the generation of light-evoked electrical responses in the red-, green- and blue sensitive cones
Domains: cNMP_binding (PF00027), Ion_trans (PF00520)

Associated metabolites
Calcium; Cyclic AMP; Cyclic GMP

Gene Ontology
Component: membrane; cell part
Function: ion channel activity; ion transmembrane transporter activity; substrate-specific transmembrane transporter activity; transmembrane transporter activity; transporter activity
Process: establishment of localization; transport; ion transport; transmembrane transport

References
PMID 10888875, PMID 14757870, PMID 15712225, PMID 10958649, PMID 12357335, PMID 15657609